A drug

## Properties
* Formula: C875H1408N254O251S5(C2H4O)n
* Type: Peptide
* Sequence: *MKPTTTGKGC HIGRFKSLSP QELASFKKAR DALEESLKLK NWSCSSPVFP GNWDLRLLQV RERPVALEAE LALTLKVLEA AAGPALEDVL DQPLHTLHHI LSQLQACIQP QPTAGPRPRG RLHHWLHRLQ EAPKKESAGC LEASVTFNLF RLLTRDLKYV ADGNLSLRTS THPEST (*M=modified residue)

## Efficacy
* Antiviral, Biological response modifier

## Targets
* interleukin 28 receptor, alpha

## Pathways of the targets
* Cytokine-cytokine receptor interaction
* Jak-STAT signaling pathway

## Interactions
* Drug interaction

## Class
* Antineoplastic
* DG01752  Interferone

Name of this drug: Peginterferon lambda-1a (USAN)
KEGG drug D10078

## Classification
* Target-based classification of drugs > Cytokine receptors > Class II cytokine receptors (interferon/IL-10 family receptors) > interleukin 28 receptor, alpha > Peginterferon lambda-1a

## Comment
* Treatment of chronic hepatitis C infection

## Cross-references
* PubChem:
